Endothelial AP-1 Adaptor complex, sigma1a variant
Organism: Homo sapiens
Complex Portal accession: CPX-5050
Also called: AP-1 complex; AP-1B complex; AP-1 complex, sigma1a variant; Adaptor protein complex 1
Assembly: Heterotetramer

Adaptor complex that links clathrin to the membrane surface of trans-Golgi network vesicles and is involved in basolateral transport and the polarized sorting of vesicle in epithelial cells. Reduced expression of AP1M2 was reported in patients affected by colorectal cancer and by Crohn's disease.

Properties: Member of the adaptor protein (AP) complex family, which includes AP-1, AP-2, AP-3, AP-4 and AP-5 complex. All AP complexes are made of four different types of adaptin chains: one small sigma chain; one medium mu chain; and two large chains, a beta and gamma in AP-1, alpha in AP-2, delta in AP-3, epsilon in AP-4 and zeta in AP-5. AP complexes also share similar structure, constituted of an 90 x 70 x 70 A globular core or head flanked by two approximately 30 A globular appendages or ears. The stalk or hinge that joins the head to the ears is thought to be flexible because the disposition of the ears with respect to the head can vary.

Gene Ontology: vesicle-mediated transport (GO:0016192); AP-1 adaptor complex (GO:0030121); trans-Golgi network membrane (GO:0032588); clathrin binding (GO:0030276); cargo adaptor activity (GO:0140312); basolateral protein secretion (GO:0110010)

Components:
- AP1G1 (AP-1 complex subunit gamma-1, UniProt O43747), 1 copy
- AP1S1 (AP-1 complex subunit sigma-1A, UniProt P61966), 1 copy
- AP1B1 (AP-1 complex subunit beta-1, UniProt Q10567), 1 copy
- AP1M2 (AP-1 complex subunit mu-2, UniProt Q9Y6Q5), 1 copy

Disease: Colorectal cancer [MONDO:0005575]: A primary or metastatic malignant neoplasm that affects the colon or rectum. Representative examples include carcinoma, lymphoma, and sarcoma.; Crohn's disease [EFO:0000384]: A gastrointestinal disorder characterized by chronic inflammation involving all layers of the intestinal wall, noncaseating granulomas affecting the intestinal wall and regional lymph nodes, and transmural fibrosis. Crohn disease most commonly involves the terminal ileum; the colon is the second most common site of involvement.
Comment: AP1M2 appears to be expressed in cells and tissues that depend on polarized membrane trafficking, but not in kidney proximal tubule cells, retinal pigment epithelial cells and hepatic cells.
Reactome: R-HSA-167717, R-HSA-2130687, R-HSA-432702, R-HSA-350811
Evidence: biological system reconstruction evidence based on inference from background scientific knowledge used in manual assertion (ECO:0005547)
References: PMID 27057418, PMID 25387275, PMID 23247405, PMID 10611976